NFKB signaling pathways downstream of TNFR1, TLR4 and TCR/CD28
Deubiquitinases in the regulation of NF-κB signaling. Edward W Harhaj, et al. Cell Res. 2011 Jan;21(1):22-39. PMC3075605, F2

NF-κB signaling pathways downstream of TNFR1, TLR4 and TCR/CD28. TNFR1, TLR4 and TCR/CD28 engagement trigger the K63-linked ubiquitination of RIP1, TRAF6 and MALT1, respectively. Each of these ubiquitinated signaling molecules are targeted for deubiquitination by either A20, CYLD, Cezanne or USP21, as indicated. MALT1 cleaves A20 to inactivate its function. CYLD also removes polyubiquitin chains from TAK1 in the TCR pathway.

Text mining of the figure suggests these Homo sapiens genes: TLR4, CD28, PDK1, LCK, TRADD, TRAF2, MYD88, IRAK4, IRAK1, BCL10, MALT1, TRAF6, TAB1, TAB2, TAB3, CYLD, USP21
Text mining of the figure suggests these Mus musculus genes: Cd28, Pdk1, Lck, Tradd, Traf2, Myd88, Irak4, Irak1, Bcl10, Malt1, Traf6, Tab1, Tab2, Tab3, Cyld, Usp21
